Adenosyl cobinamide phosphate (cpd03919) in ModelSEED biochemistry

formula C58H83CoN16O14P, charge -1, mass 1318.0; SMILES CC1=C2[N]3[C@H]([C@H](CC(N)=O)[C@@]2(C)CCC(=O)NC[C@@H](C)OP(=O)([O-])[O-])[C@]2(C)[N+]4=C(C(C)=C5[N+]6=C(C=C7[N+](=C1[C@@H](CCC(N)=O)C7(C)C)[Co-2]364[CH2][C@H]1O[C@@H](n3cnc4c(N)ncnc43)[C@H](O)[C@@H]1O)[C@@H](CCC(N)=O)[C@]5(C)CC(N)=O)[C@@H](CCC(N)=O)[C@]2(C)CC(N)=O; InChIKey BDXYFOAFALQMTP-QMUWONGRSA-L

Synonyms: Adenosylcobinamide phosphate; adenosyl-cobinamide phosphate; adenosylcob(III)inamide phosphate; adenosylcobinamide-P

KEGG C06509; MetaCyc ADENOSYLCOBINAMIDE-P; ChEBI 58502; BiGG adocbip

Formed in:
- ATP + Adenosyl cobinamide <=> ADP + H+ + Adenosyl cobinamide phosphate (rxn03536, EC 2.7.1.156)
- ATP + (R)-1-Aminopropan-2-yl phosphate + Adenosylcobyric acid <=> ADP + Phosphate + H+ + Adenosyl cobinamide phosphate (rxn04384, EC 6.3.1.10)
- GTP + Adenosyl cobinamide <=> GDP + H+ + Adenosyl cobinamide phosphate (rxn04413, EC 2.7.1.156)
- Adenosyl cobinamide + Purine-Triphosphates <=> H+ + Adenosyl cobinamide phosphate + Purine-Diphosphates (rxn17672, EC 2.7.1.156)
- NTP + Adenosyl cobinamide <=> H+ + NDP + Adenosyl cobinamide phosphate (rxn48476)
- H2O + Coalpha-[alpha-(adenin-7-yl)]-Cobeta-adenosylcobamide <=> Adenosine + Adenosyl cobinamide phosphate (rxn57107)
- H2O + an adenosylcobamide <=> H+ + Adenosyl cobinamide phosphate + a cobamide lower ligand ribotide (rxn58564)
- H2O + Calomide <=> H+ + alpha-Ribazole + Adenosyl cobinamide phosphate (rxn58929)
Consumed in:
- GTP + H+ + Adenosyl cobinamide phosphate <=> PPi + Adenosylcobinamide-GDP (rxn03537, EC 2.7.7.62)